Organism: Homo sapiens (Human)

Member: Trifunctional enzyme subunit beta, mitochondrial, gene HADHB, UniProt P55084, EC 2.3.1.16
  a 3-oxoacyl-CoA + CoA => an acyl-CoA + acetyl-CoA [RHEA:21564] PMID:7958339, PMID:8135828, PMID:8163672, PMID:8651282
  a long-chain 3-oxo-fatty acyl-CoA + CoA => a long-chain fatty acyl-CoA + acetyl-CoA [RHEA:78899] PMID:1550553, PMID:7958339, PMID:8135828, PMID:8163672, PMID:8651282, PMID:16423905
  a medium-chain 3-oxoacyl-CoA + CoA => a medium-chain fatty acyl-CoA + acetyl-CoA [RHEA:78903] PMID:8163672
  3-oxoeicosanoyl-CoA + CoA => octadecanoyl-CoA + acetyl-CoA [RHEA:78599] PMID:1550553
  3-oxooctadecanoyl-CoA + CoA => hexadecanoyl-CoA + acetyl-CoA [RHEA:35279] PMID:1550553
  3-oxohexadecanoyl-CoA + CoA => tetradecanoyl-CoA + acetyl-CoA [RHEA:18161] PMID:1550553, PMID:7958339, PMID:8135828, PMID:8163672, PMID:8651282, PMID:16423905
  3-oxotetradecanoyl-CoA + CoA => dodecanoyl-CoA + acetyl-CoA [RHEA:31091] PMID:1550553
  3-oxododecanoyl-CoA + CoA => decanoyl-CoA + acetyl-CoA [RHEA:31183] PMID:8163672
  3-oxodecanoyl-CoA + CoA => octanoyl-CoA + acetyl-CoA [RHEA:31087] PMID:1550553
  3-oxooctanoyl-CoA + CoA => hexanoyl-CoA + acetyl-CoA [RHEA:31203] PMID:8163672
  3-oxohexanoyl-CoA + CoA => butanoyl-CoA + acetyl-CoA [RHEA:31111] PMID:1550553
  3-oxo-(11Z)-eicosenoyl-CoA + CoA => (9Z)-octadecenoyl-CoA + acetyl-CoA [RHEA:83099] PMID:1550553, PMID:38372965
  3-oxo-(9Z-octadecenoyl)-CoA + CoA => (7Z)-hexadecenoyl-CoA + acetyl-CoA [RHEA:47400] PMID:1550553, PMID:38372965
  3-oxo-(7Z-hexadecenoyl)-CoA + CoA => (5Z)-tetradecenoyl-CoA + acetyl-CoA [RHEA:47444] PMID:1550553, PMID:38372965
  3-oxo-(5Z-tetradecenoyl)-CoA + CoA => (3Z)-dodecenoyl-CoA + acetyl-CoA [RHEA:47460] PMID:1550553, PMID:38372965
  3-oxo-(11Z)-octadecenoyl-CoA + CoA => (9Z)-hexadecenoyl-CoA + acetyl-CoA [RHEA:83251] PMID:1550553, PMID:38372965
  3-oxo-(9Z-hexadecenoyl)-CoA + CoA => (7Z)-tetradecenoyl-CoA + acetyl-CoA [RHEA:82935] PMID:1550553, PMID:38372965
  3-oxo-(7Z)-tetradecenoyl-CoA + CoA => (5Z)-dodecenoyl-CoA + acetyl-CoA [RHEA:82943] PMID:1550553, PMID:38372965
  3-oxo-(5Z)-dodecenoyl-CoA + CoA => (3Z)-decenoyl-CoA + acetyl-CoA [RHEA:83007] PMID:1550553, PMID:38372965
  3-oxo-(6Z)-hexadecenoyl-CoA + CoA => (4Z)-tetradecenoyl-CoA + acetyl-CoA [RHEA:83135] PMID:1550553, PMID:38372965
  3-oxo-(6Z)-octadecenoyl-CoA + CoA => (4Z)-hexadecenoyl-CoA + acetyl-CoA [RHEA:83219] PMID:1550553, PMID:38372965
  3-oxo-(9Z)-eicosenoyl-CoA + CoA => (7Z)-octadecenoyl-CoA + acetyl-CoA [RHEA:83367] PMID:1550553, PMID:38372965
  3-oxo-(7Z)-octadecenoyl-CoA + CoA => (5Z)-hexadecenoyl-CoA + acetyl-CoA [RHEA:83383] PMID:1550553, PMID:38372965
  3-oxo-(5Z)-hexadecenoyl-CoA + CoA => (3Z)-tetradecenoyl-CoA + acetyl-CoA [RHEA:83399] PMID:1550553, PMID:38372965
  3-oxo-(9Z,12Z)-octadecadienoyl-CoA + CoA => (7Z,10Z)-hexadecadienoyl-CoA + acetyl-CoA [RHEA:84447] PMID:1550553, PMID:38372965
  3-oxo-(7Z,10Z)-hexadecadienoyl-CoA + CoA => (5Z,8Z)-tetradecadienoyl-CoA + acetyl-CoA [RHEA:84451] PMID:1550553, PMID:38372965
  3-oxo-(8Z)-tetradecenoyl-CoA + CoA => (6Z)-dodecenoyl-CoA + acetyl-CoA [RHEA:84455] PMID:1550553, PMID:38372965
  3-oxo-(6Z)-dodecenoyl-CoA + CoA => (4Z)-decenoyl-CoA(4-) + acetyl-CoA [RHEA:84459] PMID:1550553, PMID:38372965
  3-oxo-(9Z,12Z,15Z)-octadecatrienoyl-CoA + CoA => (7Z,10Z,13Z)-hexadecatrienoyl-CoA + acetyl-CoA [RHEA:84695] PMID:1550553, PMID:38372965
  3-oxo-(7Z,10Z,13Z)-hexadecatrienoyl-CoA + CoA => (5Z,8Z,11Z)-tetradecatrienoyl-CoA + acetyl-CoA [RHEA:84699] PMID:1550553, PMID:38372965
  3-oxo-(8Z,11Z)-tetradecadienoyl-CoA + CoA => (6Z,9Z)-dodecadienoyl-CoA + acetyl-CoA [RHEA:84703] PMID:1550553, PMID:38372965
  3-oxo-(6Z,9Z)-dodecadienoyl-CoA + CoA => (4Z,7Z)-decadienoyl-CoA + acetyl-CoA [RHEA:84707] PMID:1550553, PMID:38372965
  3-oxo-(7Z)-decenoyl-CoA + CoA => (5Z)-octenoyl-CoA + acetyl-CoA [RHEA:84711] PMID:1550553, PMID:38372965
  3-oxo-(6Z,9Z,12Z)-octadecatrienoyl-CoA + CoA => (4Z,7Z,10Z)-hexadecatrienoyl-CoA + acetyl-CoA [RHEA:84715] PMID:1550553, PMID:38372965
  3-oxo-(6Z,9Z,12Z,15Z)-octadecatetraenoyl-CoA + CoA => (4Z,7Z,10Z,13Z)-hexadecatetraenoyl-CoA + acetyl-CoA [RHEA:84839] PMID:1550553, PMID:38372965
  Location: Mitochondrion. Mitochondrion inner membrane. Mitochondrion outer membrane. Endoplasmic reticulum
  Evidence for the pathway: experimental (PMID:8135828)
Member: 3-hydroxyacyl-CoA dehydrogenase type-2, gene HSD17B10, UniProt Q99714, EC 1.1.1.35, 1.1.1.62, 1.1.1.239, 1.1.1.178, 1.1.1.53, 1.1.1.159
  a (3S)-3-hydroxyacyl-CoA + NAD(+) <=> a 3-oxoacyl-CoA + NADH + H(+) [RHEA:22432] PMID:10600649, PMID:12917011, PMID:25925575, PMID:26950678, PMID:9553139
  (2S,3S)-3-hydroxy-2-methylbutanoyl-CoA + NAD(+) => 2-methyl-3-oxobutanoyl-CoA + NADH + H(+) [RHEA:13281] PMID:18996107, PMID:19706438, PMID:20077426
  testosterone + NAD(+) => androst-4-ene-3,17-dione + NADH + H(+) [RHEA:14929] PMID:12917011
  17beta-hydroxy-5alpha-androstan-3-one + NADH + H(+) => 5alpha-androstane-3alpha,17beta-diol + NAD(+) [RHEA:42004] PMID:12917011
  17beta-estradiol + NAD(+) => estrone + NADH + H(+) [RHEA:24612] PMID:10600649, PMID:12917011
  cholate + NAD(+) => 3alpha,12alpha-dihydroxy-7-oxo-5beta-cholanate + NADH + H(+) [RHEA:19409] PMID:12917011
  (3S)-3-hydroxybutanoyl-CoA + NAD(+) <=> acetoacetyl-CoA + NADH + H(+) [RHEA:30799] PMID:10600649, PMID:12917011, PMID:9553139, PMID:25925575
  (3S)-hydroxyoctanoyl-CoA + NAD(+) <=> 3-oxooctanoyl-CoA + NADH + H(+) [RHEA:31195] PMID:9553139
  (3S)-hydroxyhexadecanoyl-CoA + NAD(+) <=> 3-oxohexadecanoyl-CoA + NADH + H(+) [RHEA:31159] PMID:9553139
  17beta-hydroxy-5alpha-androstan-3-one + NAD(+) => 5alpha-androstan-3,17-dione + NADH + H(+) [RHEA:41992] PMID:12917011
  5alpha-pregnan-20beta-ol-3-one + NAD(+) => 5alpha-pregnane-3,20-dione + NADH + H(+) [RHEA:42008] PMID:12917011
  3alpha-hydroxy-5alpha-pregnan-20-one + NAD(+) => 5alpha-pregnane-3,20-dione + NADH + H(+) [RHEA:41980] PMID:19706438, PMID:28888424
  cortisone + NAD(+) => 17alpha-hydroxypregn-4-en-3,11,20-trione-21-al + NADH + H(+) [RHEA:42016] PMID:12917011
  11-dehydrocorticosterone + NAD(+) => pregn-4-ene-3,11,20,21-tetraone + NADH + H(+) [RHEA:42020] PMID:12917011
  cortisol + NAD(+) => 11beta,17alpha-dihydroxypregn-4-ene-3,20,21-trione + NADH + H(+) [RHEA:42012] PMID:12917011
  chenodeoxycholate + NAD(+) => 7-oxolithocholate + NADH + H(+) [RHEA:42036] PMID:12917011
  ursodeoxycholate + NAD(+) => 7-oxolithocholate + NADH + H(+) [RHEA:42028] PMID:12917011
  3beta,7beta-dihydroxy-5beta-cholan-24-oate + NAD(+) => 3beta-hydroxy-7-oxo-5beta-cholan-24-oate + NADH + H(+) [RHEA:42024] PMID:12917011
  Regulation: The phospholipase C-like activity toward cardiolipin is inhibited by amyloid-beta peptide.
  Location: Mitochondrion. Mitochondrion matrix, mitochondrion nucleoid
  Evidence for the pathway: experimental (PMID:10600649, PMID:12917011, PMID:9553139)
Member: Peroxisomal multifunctional enzyme type 2, gene HSD17B4, UniProt P51659, EC 1.1.1.n12, 4.2.1.107, 4.2.1.119
  a (2E)-enoyl-CoA + H2O => a (3R)-3-hydroxyacyl-CoA [RHEA:26526] PMID:10671535, PMID:9089413, PMID:15060085
  a (3R)-3-hydroxyacyl-CoA + NAD(+) => a 3-oxoacyl-CoA + NADH + H(+) [RHEA:32711] PMID:10671535, PMID:9089413, PMID:15060085
  a very-long-chain (2E)-enoyl-CoA + H2O => a very-long-chain (3R)-3-hydroxyacyl-CoA [RHEA:45812] PMID:11734571, PMID:9482850
  (2E)-triacontenoyl-CoA + H2O => (3R)-hydroxytriacontanoyl-CoA [RHEA:39235] PMID:11734571, PMID:9482850
  (2E)-octacosenoyl-CoA + H2O => (3R)-hydroxyoctacosanoyl-CoA [RHEA:39223] PMID:11734571, PMID:9482850
  (2E)-hexacosenoyl-CoA + H2O => (3R)-hydroxyhexacosanoyl-CoA [RHEA:39211] PMID:9482850
  (2E)-tetracosenoyl-CoA + H2O => (3R)-hydroxytetracosanoyl-CoA [RHEA:39199] PMID:11734571, PMID:9482850
  (2E,17Z)-hexacosadienoyl-CoA + H2O => (3R)-hydroxy-(17Z)-hexacosenoyl-CoA [RHEA:83119] PMID:9482850
  (2E,15Z)-tetracosadienoyl-CoA + H2O => (3R)-hydroxy-(15Z)-tetracosenoyl-CoA [RHEA:39271] PMID:11734571
  (2E,6Z,9Z,12Z,15Z,18Z)-tetracosahexaenoyl-CoA + H2O => (3R)-hydroxy-(6Z,9Z,12Z,15Z,18Z)-tetracosapentaenoyl-CoA [RHEA:84379] PMID:11734571
  (2E,6Z,9Z,12Z,15Z,18Z,21Z)-tetracosaheptaenoyl-CoA + H2O => (3R)-hydroxy-(6Z,9Z,12Z,15Z,18Z,21Z)-tetracosahexaenoyl-CoA [RHEA:79187] PMID:11734571
  a very-long-chain (3R)-3-hydroxyacyl-CoA + NAD(+) => a very-long-chain 3-oxoacyl-CoA + NADH + H(+) [RHEA:78871] PMID:11734571, PMID:9482850
  (3R)-hydroxytriacontanoyl-CoA + NAD(+) => 3-oxo-triacontanoyl-CoA + NADH + H(+) [RHEA:85335] PMID:11734571, PMID:9482850
  (3R)-hydroxyoctacosanoyl-CoA + NAD(+) => 3-oxooctacosanyol-CoA + NADH + H(+) [RHEA:85339] PMID:11734571, PMID:9482850
  (3R)-hydroxyhexacosanoyl-CoA + NAD(+) => 3-oxohexacosanoyl-CoA + NADH + H(+) [RHEA:78635] PMID:9482850
  (3R)-hydroxytetracosanoyl-CoA + NAD(+) => 3-oxotetracosanoyl-CoA + NADH + H(+) [RHEA:78563] PMID:11734571, PMID:9482850
  (3R)-hydroxy-(17Z)-hexacosenoyl-CoA + NAD(+) => 3-oxo-(17Z)-hexacosenoyl-CoA + NADH + H(+) [RHEA:83123] PMID:9482850
  (3R)-hydroxy-(15Z)-tetracosenoyl-CoA + NAD(+) => 3-oxo-(15Z)-tetracosenoyl-CoA + NADH + H(+) [RHEA:86175] PMID:11734571
  (3R)-hydroxy-(6Z,9Z,12Z,15Z,18Z)-tetracosapentaenoyl-CoA + NAD(+) => 3-oxo-(6Z,9Z,12Z,15Z,18Z)-tetracosapentaenoyl-CoA + NADH + H(+) [RHEA:84383] PMID:11734571
  (3R)-hydroxy-(6Z,9Z,12Z,15Z,18Z,21Z)-tetracosahexaenoyl-CoA + NAD(+) => 3-oxo-(6Z,9Z,12Z,15Z,18Z,21Z)-tetracosahexaenoyl-CoA + NADH + H(+) [RHEA:79191] PMID:11734571
  a long-chain (2E)-enoyl-CoA + H2O => a long-chain (3R)-hydroxyacyl-CoA [RHEA:78931] PMID:15060085
  (2E)-docosenoyl-CoA + H2O => (3R)-hydroxydocosanoyl-CoA [RHEA:39187] PMID:15060085
  (2E)-eicosenoyl-CoA + H2O => (3R)-hydroxyeicosanoyl-CoA [RHEA:39175] PMID:15060085
  (2E)-octadecenoyl-CoA + H2O => (3R)-hydroxyoctadecanoyl-CoA [RHEA:39155] PMID:15060085
  (2E)-hexadecenoyl-CoA + H2O => (3R)-hydroxyhexadecanoyl-CoA [RHEA:39159] PMID:15060085
  (2E)-tetradecenoyl-CoA + H2O => (3R)-hydroxytetradecanoyl-CoA [RHEA:78643] PMID:15060085
  (2E,13Z)-docosadienoyl-CoA + H2O => (3R)-hydroxy-(13Z)-docosenoyl-CoA [RHEA:39259] PMID:15060085
  (2E,11Z)-eicosadienoyl-CoA + H2O => (3R)-hydroxy-(11Z)-eicosenoyl-CoA [RHEA:39247] PMID:15060085
  (2E,9Z)-octadecadienoyl-CoA + H2O => (3R)-hydroxy-(9Z)-octadecenoyl-CoA [RHEA:86491] PMID:15060085
  (2E,7Z)-hexadecadienoyl-CoA + H2O => (3R)-hydroxy-(7Z)-hexadecenoyl-CoA [RHEA:86587] PMID:15060085
  (2E,5Z)-tetradecadienoyl-CoA + H2O => (3R)-hydroxy-(5Z)-tetradecenoyl-CoA [RHEA:86595] PMID:15060085
  (2E,11Z)-docosadienoyl-CoA + H2O => (3R)-hydroxy-(11Z)-docosenoyl-CoA [RHEA:87091] PMID:15060085
  (2E,9Z)-eicosadienoyl-CoA + H2O => (3R)-hydroxy-(9Z)-eicosenoyl-CoA [RHEA:87095] PMID:15060085
  (2E,7Z)-octadecadienoyl-CoA + H2O => (3R)-hydroxy-(7Z)-octadecenoyl-CoA [RHEA:87111] PMID:15060085
  (2E,5Z)-hexadecadienoyl-CoA + H2O => (3R)-hydroxy-(5Z)-hexadecenoyl-CoA [RHEA:87115] PMID:15060085
  (2E,7Z,10Z,13Z,16Z)-docosapentaenoyl-CoA + H2O => (3R)-hydroxy-(7Z,10Z,13Z,16Z)-docosatetraenoyl-CoA [RHEA:39327] PMID:11734571, PMID:15060085
  (2E,7Z,10Z,13Z,16Z,19Z)-docosahexaenoyl-CoA + H2O => (3R)-hydroxy-(7Z,10Z,13Z,16Z,19Z)-docosapentaenoyl-CoA [RHEA:39463] PMID:11734571, PMID:15060085
  (2E,8Z,11Z,14Z)-eicosatetraenoyl-CoA + H2O => (3R)-hydroxy-(8Z,11Z,14Z)-eicosatrienoyl-CoA [RHEA:39315] PMID:15060085
  (2E,8Z,11Z,14Z,17Z)-eicosapentaenoyl-CoA + H2O => (3R)-hydroxy-(8Z,11Z,14Z,17Z)-eicosatetraenoyl-CoA [RHEA:39451] PMID:15060085
  (2E,6Z,9Z,12Z)-octadecatetraenoyl-CoA + H2O => (3R)-hydroxy-(6Z,9Z,12Z)-octadecatrienoyl-CoA [RHEA:84915] PMID:15060085
  (2E,6Z,9Z,12Z,15Z)-octadecapentaenoyl-CoA + H2O => 3R-hydroxy-(6Z,9Z,12Z,15Z)-octadecatetraenoyl-CoA [RHEA:84807] PMID:15060085
  (2E,7Z,10Z)-hexadecatrienoyl-CoA + H2O => (3R)-hydroxy-(7Z,10Z)-hexadecadienoyl-CoA [RHEA:84919] PMID:15060085
  (2E,7Z,10Z,13Z)-hexadecatetraenoyl-CoA + H2O => (3R)-hydroxy-(7Z,10Z,13Z)-hexadecatrienoyl-CoA [RHEA:84811] PMID:15060085
  (2E,8Z,11Z)-tetradecatrienoyl-CoA + H2O => (3R)-hydroxy-(8Z,11Z)-tetradecadienoyl-CoA [RHEA:84823] PMID:15060085
  a long-chain (3R)-hydroxyacyl-CoA + NAD(+) => a long-chain 3-oxo-fatty acyl-CoA + NADH + H(+) [RHEA:78935] PMID:15060085
  (3R)-hydroxydocosanoyl-CoA + NAD(+) => 3-oxodocosanoyl-CoA + NADH + H(+) [RHEA:78579] PMID:15060085
  (3R)-hydroxyeicosanoyl-CoA + NAD(+) => 3-oxoeicosanoyl-CoA + NADH + H(+) [RHEA:78595] PMID:15060085
  (3R)-hydroxyoctadecanoyl-CoA + NAD(+) => 3-oxooctadecanoyl-CoA + NADH + H(+) [RHEA:78607] PMID:15060085
  (3R)-hydroxyhexadecanoyl-CoA + NAD(+) => 3-oxohexadecanoyl-CoA + NADH + H(+) [RHEA:40243] PMID:15060085
  (3R)-hydroxytetradecanoyl-CoA + NAD(+) => 3-oxotetradecanoyl-CoA + NADH + H(+) [RHEA:78667] PMID:15060085
  (3R)-hydroxy-(13Z)-docosenoyl-CoA + NAD(+) => 3-oxo-(13Z)-docosenoyl-CoA + NADH + H(+) [RHEA:86171] PMID:11734571, PMID:15060085
  (3R)-hydroxy-(11Z)-eicosenoyl-CoA + NAD(+) => 3-oxo-(11Z)-eicosenoyl-CoA + NADH + H(+) [RHEA:86179] PMID:11734571, PMID:15060085
  (3R)-hydroxy-(9Z)-octadecenoyl-CoA + NAD(+) => 3-oxo-(9Z-octadecenoyl)-CoA + NADH + H(+) [RHEA:86183] PMID:11734571, PMID:15060085
  (3R)-hydroxy-(7Z)-hexadecenoyl-CoA + NAD(+) => 3-oxo-(7Z-hexadecenoyl)-CoA + NADH + H(+) [RHEA:86187] PMID:11734571, PMID:15060085
  (3R)-hydroxy-(5Z)-tetradecenoyl-CoA + NAD(+) => 3-oxo-(5Z-tetradecenoyl)-CoA + NADH + H(+) [RHEA:86191] PMID:11734571, PMID:15060085
  (3R)-hydroxy-(11Z)-docosenoyl-CoA + NAD(+) => 3-oxo-(11Z)-docosenoyl-CoA + NADH + H(+) [RHEA:86195] PMID:15060085
  (3R)-hydroxy-(9Z)-eicosenoyl-CoA + NAD(+) => 3-oxo-(9Z)-eicosenoyl-CoA + NADH + H(+) [RHEA:86199] PMID:15060085
  (3R)-hydroxy-(7Z)-octadecenoyl-CoA + NAD(+) => 3-oxo-(7Z)-octadecenoyl-CoA + NADH + H(+) [RHEA:86203] PMID:15060085
  (3R)-hydroxy-(5Z)-hexadecenoyl-CoA + NAD(+) => 3-oxo-(5Z)-hexadecenoyl-CoA + NADH + H(+) [RHEA:86207] PMID:15060085
  (3R)-hydroxy-(7Z,10Z,13Z,16Z)-docosatetraenoyl-CoA + NAD(+) => (7Z,10Z,13Z,16Z)-3-oxodocosatetraenoyl-CoA + NADH + H(+) [RHEA:84387] PMID:11734571, PMID:15060085
  (3R)-hydroxy-(7Z,10Z,13Z,16Z,19Z)-docosapentaenoyl-CoA + NAD(+) => 3-oxo-(7Z,10Z,13Z,16Z,19Z)-docosapentaenoyl-CoA + NADH + H(+) [RHEA:84307] PMID:11734571, PMID:15060085
  (3R)-hydroxy-(8Z,11Z,14Z)-eicosatrienoyl-CoA + NAD(+) => 3-oxo-(8Z,11Z,14Z)-eicosatrienoyl-CoA + NADH + H(+) [RHEA:84867] PMID:15060085
  (3R)-hydroxy-(8Z,11Z,14Z,17Z)-eicosatetraenoyl-CoA + NAD(+) => 3-oxo-(8Z,11Z,14Z,17Z)-eicosatetraenoyl-CoA + NADH + H(+) [RHEA:84795] PMID:15060085
  (3R)-hydroxy-(6Z,9Z,12Z)-octadecatrienoyl-CoA + NAD(+) => 3-oxo-(6Z,9Z,12Z)-octadecatrienoyl-CoA + NADH + H(+) [RHEA:84871] PMID:15060085
  3R-hydroxy-(6Z,9Z,12Z,15Z)-octadecatetraenoyl-CoA + NAD(+) => 3-oxo-(6Z,9Z,12Z,15Z)-octadecatetraenoyl-CoA + NADH + H(+) [RHEA:84803] PMID:15060085
  (3R)-hydroxy-(7Z,10Z)-hexadecadienoyl-CoA + NAD(+) => 3-oxo-(7Z,10Z)-hexadecadienoyl-CoA + NADH + H(+) [RHEA:84875] PMID:15060085
  (3R)-hydroxy-(7Z,10Z,13Z)-hexadecatrienoyl-CoA + NAD(+) => 3-oxo-(7Z,10Z,13Z)-hexadecatrienoyl-CoA + NADH + H(+) [RHEA:84815] PMID:15060085
  (3R)-hydroxy-(8Z,11Z)-tetradecadienoyl-CoA + NAD(+) => 3-oxo-(8Z,11Z)-tetradecadienoyl-CoA + NADH + H(+) [RHEA:84831] PMID:15060085
  a medium-chain (2E)-enoyl-CoA + H2O => a medium-chain (3R)-hydroxyacyl-CoA [RHEA:78867] PMID:10671535, PMID:9089413
  (2E)-dodecenoyl-CoA + H2O => (3R)-3-hydroxydodecanoyl-CoA [RHEA:44024] PMID:10671535, PMID:9089413
  (2E)-decenoyl-CoA + H2O => (3R)-3-hydroxydecanoyl-CoA [RHEA:45992] PMID:10671535
  (2E)-octenoyl-CoA + H2O => (3R)-hydroxyoctanoyl-CoA [RHEA:40187] PMID:9089413
  a medium-chain (3R)-hydroxyacyl-CoA + NAD(+) => a medium-chain 3-oxoacyl-CoA + NADH + H(+) [RHEA:78875] PMID:10671535, PMID:9089413
  (3R)-3-hydroxydodecanoyl-CoA + NAD(+) => 3-oxododecanoyl-CoA + NADH + H(+) [RHEA:78671] PMID:10671535, PMID:9089413
  (3R)-3-hydroxydecanoyl-CoA + NAD(+) => 3-oxodecanoyl-CoA + NADH + H(+) [RHEA:45832] PMID:10671535
  (3R)-hydroxyoctanoyl-CoA + NAD(+) => 3-oxooctanoyl-CoA + NADH + H(+) [RHEA:40191] PMID:9089413
  (2E)-hexadecenedioyl-CoA + H2O => (3R)-hydroxyhexadecanedioyl-CoA [RHEA:40255] PMID:15060085
  (3R)-hydroxyhexadecanedioyl-CoA + NAD(+) => 3-oxohexadecanedioyl-CoA + NADH + H(+) [RHEA:40263] PMID:15060085
  (24E)-3alpha,7alpha,12alpha-trihydroxy-5beta-cholest-24-en-26-oyl-CoA + H2O => (24R,25R)-3alpha,7alpha,12alpha,24-tetrahydroxy-5beta-cholestan-26-oyl-CoA [RHEA:18933] PMID:10706581, PMID:9482850
  (24R,25R)-3alpha,7alpha,12alpha,24-tetrahydroxy-5beta-cholestan-26-oyl-CoA + NAD(+) => 3alpha,7alpha,12alpha-trihydroxy-24-oxo-5beta-cholestan-26-oyl-CoA + NADH + H(+) [RHEA:47088] PMID:10706581, PMID:9482850
  Location: Peroxisome
  Evidence for the pathway: experimental (PMID:10706581, PMID:15060085, PMID:9089413, PMID:9482850, PMID:11734571)

Pathway: fatty acid beta-oxidation (lipid metabolism) in Homo sapiens (Human). (part 2 of 2)
